Regulator: TNFSF10
Type: protein
Organism: Homo sapiens
Identifier: P50591
Protein name: Tumor necrosis factor ligand superfamily member 10

Targets:
1. TNFSF10 down-regulates the activity of Cell_migration (phenotype) (indirect). PMID 23647548
2. TNFSF10 up-regulates TNFRSF10A by binding. PMID 14585074
3. TNFSF10 up-regulates TNFRSF10B by binding. PMID 14585074, PMID 15766588
4. TNFSF10 increases the expression of NFKB1 by post transcriptional regulation. PMID 23647548